Reaction: H2O + SITSAVLQ-pNP <-> p-Nitrophenol + SITSAVLQ (SABIO-RK)

SARS coronavirus: SARS coronavirus main proteinase (EC 3.4.22.69), rep (P0C6X7), 1a (P0C6U8), rep (P0C6X7), 1a (P0C6U8). Source: Steady-state and pre-steady-state kinetic evaluation of severe acute respiratory syndrome coronavirus (SARS-CoV) 3CLpro cysteine protease: development of an ion-pair model for catalysis (PMID 18237196).
  H2O + SITSAVLQ-pNP => p-Nitrophenol + SITSAVLQ; recombinant; pH 7, 22 °C; kcat 0.6 ± 0.03 s^-1, Km(SITSAVLQ-pNP) 7.3e-05 ± 8e-06 M, kcat/Km(SITSAVLQ-pNP) 8300 ± 1200 M^-1 s^-1
  H2O + SITSAVLQ-pNP => p-Nitrophenol + SITSAVLQ; recombinant; pH 7, 22 °C; kcat/Km(SITSAVLQ-pNP) 6500 ± 1200 M^-1 s^-1, Km(SITSAVLQ-pNP) 7.4e-05 ± 7e-06 M, kcat 0.47 ± 0.03 s^-1